MNXR196569: RXN-10874.c

Reaction: adenosine 3',5'-bisphosphate + (22R,23R)-28-homocastasterone 22-O-sulfate + H(+) = 3'-phosphoadenylyl sulfate + a brassinosteroid glycoside
Mass and charge balanced.
Compounds:
- adenosine 3',5'-bisphosphate (MNXM1103458; chebi:58343), C10H11N5O10P2, charge -4, SMILES NC1=NC=NC2=C1N=CN2[C@@H]1O[C@H](COP(=O)([O-])[O-])[C@@H](OP(=O)([O-])[O-])[C@H]1O
- (22R,23R)-28-homocastasterone 22-O-sulfate (MNXM1367945; metacycM:CPD-11828), C29H49O8S, charge -1, SMILES CC[C@@H](C(C)C)[C@@H](O)[C@H](OS(=O)(=O)[O-])[C@@H](C)[C@H]1CC[C@H]2[C@@H]3CC(=O)[C@H]4C[C@H](O)[C@H](O)C[C@]4(C)[C@H]3CC[C@]12C
- H(+) (MNXM1; mnx:PROTON), H, charge 1, SMILES [H+]
- 3'-phosphoadenylyl sulfate (MNXM1104555; chebi:58339), C10H11N5O13P2S, charge -4, SMILES NC1=NC=NC2=C1N=CN2[C@@H]1O[C@H](COP(=O)([O-])OS(=O)(=O)[O-])[C@@H](OP(=O)([O-])[O-])[C@H]1O
- a brassinosteroid glycoside (MNXM1372384; metacycM:Brassinosteroid-glycosides), C29H50O5, charge 0, SMILES CC[C@@H](C(C)C)[C@@H](O)[C@H](O)[C@@H](C)[C@H]1CC[C@H]2[C@@H]3CC(=O)[C@H]4C[C@H](O)[C@H](O)C[C@]4(C)[C@H]3CC[C@]12C
EC numbers: 2.8.2.M2

The same reaction in each source database:
- MetaCyc RXN-10874: 3'-phosphoadenylyl-sulfate + (22R,23R)-28-homocastasterone => adenosine 3',5'-bisphosphate + (22R,23R)-28-homocastasterone 22-O-sulfate + H+
- ModelSEED rxn21172 (RXN-10874.c): 3-phosphoadenylylsulfate + (22R,23R)-28-homocastasterone = Adenosine 3-5-bisphosphate + H+ + (22R,23R)-28-homocastasterone-22-O-sulfate
